Organism: Yersinia pseudotuberculosis serotype IB (strain PB1/+)

Regulator: HTH-type transcriptional repressor PurR, gene purR (YPTS_2374), UniProt B2K5I4
  Function: Is the main repressor of the genes involved in the de novo synthesis of purine nucleotides, regulating purB, purC, purEK, purF, purHD, purL, purMN and guaBA expression. PurR is allosterically activated to bind its cognate DNA by binding the purine corepressors, hypoxanthine or guanine, thereby effecting transcription repression.

Pathway: purine nucleotide biosynthesis (purine metabolism) in Yersinia pseudotuberculosis serotype IB (strain PB1/+).
